MNXR120149: reaction in the MetaNetX namespace

Reaction: 4-deoxy-beta-D-gluc-4-enuronosyl-(1,4)-N-acetyl--D-galactosamine 6-sulfate (MNXM14742) + H2O (WATER) = N-acetyl-beta-D-galactosamine 6-sulfate (MNXM5834) + 4-deoxy-L-threo-hex-4-enopyranuronate (MNXM729034)
Mass and charge balanced.
Compounds:
- 4-deoxy-beta-D-gluc-4-enuronosyl-(1,4)-N-acetyl--D-galactosamine 6-sulfate (MNXM14742; metacycM:CPD-17756), C14H19NO14S, charge -2, SMILES CC(=O)N[C@H]1C(O)O[C@H](COS(=O)(=O)[O-])[C@H](O[C@@H]2OC(C(=O)[O-])=C[C@H](O)[C@H]2O)[C@@H]1O
- H2O (WATER; mnx:WATER), H2O, charge 0, SMILES [H]O[H]
- N-acetyl-beta-D-galactosamine 6-sulfate (MNXM5834; chebi:63270), C8H14NO9S, charge -1, SMILES CC(=O)N[C@@H]1[C@@H](O)[C@@H](O)[C@@H](COS(=O)(=O)[O-])O[C@H]1O
- 4-deoxy-L-threo-hex-4-enopyranuronate (MNXM729034; chebi:195277), C6H7O6, charge -1, SMILES O=C([O-])C1=C[C@H](O)[C@@H](O)C(O)O1
EC numbers: 3.2.1

The same reaction in each source database:
- MetaCyc RXN-16511: 4-deoxy-beta-D-gluc-4-enuronosyl-(1,4)-N-acetyl--D-galactosamine 6-sulfate + H2O => 4-deoxy-L-threo-hex-4-enopyranuronate + N-acetyl-D-galactosamine 6-O-sulfate
- ModelSEED rxn46695: H2O + 4-deoxy-beta-D-delta4-GlcAp-(1->4)-D-GalNAc6S = 5-Dehydro-4-deoxy-D-glucuronate + N-Acetyl-D-galactosamine 6-sulfate
